Left side:
- an N-(fatty acyl)-L-leucine [N-(fatty acyl)-L-leucine(1−)]: CHEBI:149740; formula C7H11NO3R, charge -1; SMILES *C(=O)N[C@@H](CC(C)C)C(=O)[O-]
- H2O [water]: CHEBI:15377; formula H2O, charge 0; SMILES O
Right side:
- L-leucine [L-leucine zwitterion]: CHEBI:57427; formula C6H13NO2, charge 0; SMILES CC(C)C[C@H]([NH3+])C(=O)[O-]
- a fatty acid [fatty acid anion]: CHEBI:28868; formula CO2R, charge -1; SMILES *C(=O)[O-]
Reaction SMILES (left to right): *C(=O)N[C@@H](CC(C)C)C(=O)[O-].[H]O[H]>>CC(C)C[C@H]([NH3+])C(=O)[O-].*C(=O)[O-]
Status: approved, chemically balanced.

Literature: PMID:27374330

These participants make up RHEA:64200: an N-(fatty acyl)-L-leucine + H2O = L-leucine + a fatty acid
Gene Ontology function: GO:0004046 aminoacylase activity
Specific form of: an N-fatty-acyl-L-alpha-amino acid + H2O = an L-alpha-amino acid + a fatty acid (RHEA:52628)
General form of 2 reaction(s):
- N-(9Z-octadecenoyl)-L-leucine + H2O = L-leucine + (9Z)-octadecenoate (RHEA:51360)
- L-leucine + (5Z,8Z,11Z,14Z)-eicosatetraenoate = N-(5Z,8Z,11Z,14Z-eicosatetraenoyl)-L-leucine + H2O (RHEA:51444)
